Class: protein

Members:
- CD38: CD38 (CD38 molecule)
- LanC like 2: LANCL2 (LanC like glutathione S-transferase 2)

Target family: Abscisic acid receptor complex